Salvage pyrimidine deoxyribonucleotides
Source: PANTHER, through Pathway Commons. Organism: Homo sapiens.
The pairs below are inferred automatically from reactions and complexes. Any citations are for those, not for the pair itself.

Binary relations derived from the pathway's reactions:
ADAT2 catalyses a step that precedes the step catalysed by TK1.
CDA catalyses a step that precedes the step catalysed by TK1 [PMID 7923172, 8001985, 8422236, 9342341, 12535661, 14744791 and 2 more].
2'-deoxycytidine is consumed under control of ADAT2; CDA [PMID 7923172, 8001985, 8422236, 14744791, 15087440, 15689149].
2'-deoxyuridine is consumed under control of TK1 [PMID 9342341, 12535661, 15611477].
thymidine is consumed under control of TK1 [PMID 1063125, 2026611, 3335503, 3372530, 8340387, 15733844].
2'-deoxycytidine is used to produce ammonia; 2'-deoxyuridine [PMID 7923172, 8001985, 8422236, 14744791, 15087440, 15689149].
2'-deoxyuridine is used to produce uracil [PMID 1590793, 6087295, 7284378, 7488099, 9305963, 11278417 and 3 more]; 2-deoxyribose 1-phosphate, dUMP.
thymidine is used to produce dTMP.
thymine is used to produce thymidine [PMID 718961, 1590793, 7028324, 7284378, 9693094, 14725767].
phosphate(3-) is used to produce 2-deoxyribose 1-phosphate, uracil.
2-deoxyribose 1-phosphate is used to produce thymidine.
ADAT2 controls production of ammonia [PMID 25916855]; 2'-deoxyuridine.
CDA controls production of ammonia; 2'-deoxyuridine [PMID 7923172, 8001985, 8422236, 14744791, 15087440, 15689149].
TK1 controls production of dTMP, dUMP.
2'-deoxyuridine reacts with phosphate(3-).
thymine reacts with 2-deoxyribose 1-phosphate.

Genes (3): ADAT2, CDA, TK1
Small molecules (10): 2'-deoxycytidine; 2'-deoxyuridine; 2-deoxyribose 1-phosphate; ammonia; dTMP; dUMP; phosphate(3-); thymidine; thymine; uracil